Reaction: ATP + Tobramycin <-> ADP + Tobramycin phosphate (SABIO-RK)
MetaNetX Reaction: MNXR130339

Enterococcus faecalis: Phosphotransferases with an alcohol group as acceptor (EC 2.7.1), aacA-aphD (P0A0C2). Source: Prodigious substrate specificity of AAC(6')-APH(2''), an aminoglycoside antibiotic resistance determinant in enterococci and staphylococci (PMID 10021417).
  - Tobramycin + ATP => Tobramycin phosphate + ADP; rate law Michaelis-Menten; recombinant; pH 8; Km(Tobramycin) 4.8e-06 ± 1.1e-06 M, kcat 0.33 ± 0.02 s^-1, concentration(unknown compound) 0.02 mg/ml, kcat/Km(Tobramycin) 6.9e+04 M^-1 s^-1, concentration(ATP) 0.001 M